cephalosporin P1 biosynthetic gene cluster (FunBGCs FBGC00468)

Organism: Acremonium chrysogenum ATCC 11550
Core enzymes: TC (SHC/OSC)

Genes, in cluster order
- cepA (ACRE_062140; KFH43040.1; 743 aa, -): oxidosqualene cyclase CepA
- cepB1 (ACRE_062150; KFH43021.1; 534 aa, +): cytochrome P450 monooxygenase CepB1
- cepB2 (ACRE_062160; KFH43043.1; 536 aa, +): cytochrome P450 monooxygenase CepB2
- cepC1 (ACRE_062170; KFH43025.1; 266 aa, +): short-chain dehydrogenase/reductase CepC1
- cepB3 (ACRE_062180; KFH43011.1; 530 aa, -): cytochrome P450 monooxygenase CepB3
- cepD1 (ACRE_062190; KFH43032.1; 466 aa, +): acetyltransferase CepD1

References: PMID 31860257, doi:10.1021/acschembio.9b00863